Alpha-(1,6)-fucosyltransferase (gene FUT8, UniProt Q9N0W2, BMDBP01324)

Organism: Bos taurus
Type: enzyme
EC: 2.4.1.68
General function: Involved in glycoprotein 6-alpha-L-fucosyltransferase a
Specific function: Catalyzes the addition of fucose in alpha 1-6 linkage to the first GlcNAc residue, next to the peptide chains in N-glycans.

Pathways:
Protein glycosylation; Protein modification

Associated metabolites:
GDP-L-fucose